Svir_39240 - Frankineae/Propionibacterineae/Pseudonocardiaceae
Frankineae/Propionibacterineae/Pseudonocardiaceae, RegPrecise 3

Biological process: Multidrug resistance; Multidrug efflux
Regulator family: GntR/Others
Regulator type: Transcription factor
Genomes: Saccharomonospora viridis DSM 43017 (3 genes); Nakamurella multipartita DSM 44233 (3 genes)
Most common sites: CATGGTTACCTACATGACTAATGAACCCAG, ATGGGTACATTAGTGGAGTAACTAACCACT

Regulated gene orthologs, most conserved first:
- Svir_39240 (Transcriptional regulator, GntR family): 2 of 2 genomes (Svir_39240, Namu_4757)
- lp_2743 (ABC-type multidrug transport system, ATPase component): 2 of 2 genomes (Svir_39230, Namu_4756)
- lp_2744 (ABC-type multidrug transport system, permease component): 2 of 2 genomes (Svir_39220, Namu_4755)
